NMDA receptor complex (GRIN1, GRIN2B)
Homo sapiens, CORUM

NMDA receptors comprised of different NR2 subunits exhibit strikingly unique biophysical and pharmacological properties. The extracellular amino-terminal domain (ATD) of the NR2 subunit controls pharmacological and kinetic properties of recombinant NMDA receptors, such as agonist potency, deactivation time course, open probability (P(OPEN)), and mean open/shut duration (PMID: 19793963).

Synonyms: NR1-NR2B complex
Functions: NMDA glutamate receptor activity; glutamate binding
Disease: NMDA receptors play key roles in physiological processes, such as neuronal development, synaptic plasticity, and learning, as well as in a number of pathophysiological conditions including epilepsy, ischemic damage, neurodegenerative diseases, and psychiatric disorders (PMID: 19793963).
Drugs: Both memantine and ketamine inhibit NMDARs by occupying the NMDAR's ion channel and occluding current flow. Both drugs are open channel blockers: when the channel is closed, the drugs have little or no ability to enter an unblocked channel or to unbind after blocking the channel. Both drugs exhibit voltage dependence, entering the channel more quickly, leaving the channel more slowly, and inhibiting more effectively as a cell's membrane potential is hyperpolarized (PMID: 25462293). Acamprosate displayes only a weak antagonist activity against NMDA-induced currents in HEK-293 cells expressing NR1-1a/NR2A or NR1-1a/NR2B receptors (PMID: 11369029) and produces its anti-relapse effects via calcium (PMID: 24081303). The anticonvulsant felbamate blocks N-methyl-D-asparate (NMDA) receptors with NR1A subunit, and either the NR2A, NR2B or NR2C subunits (PMID: 10690753). Amantadine inhibits the NMDA receptors NR1/NR2B by accelerating channel closure during channel block (PMID: 15800186).
Cell line: HEK293 cells
Purification: x-ray crystallography
Reference: PMID 19793963

Subunits (2):
- GRIN1 (glutamate ionotropic receptor NMDA type subunit 1): Glutamate receptor ionotropic, NMDA 1
- GRIN2B (glutamate ionotropic receptor NMDA type subunit 2B): Glutamate receptor ionotropic, NMDA 2B
